Automatic matches of the figure's words to Homo sapiens gene names (unchecked): SEC14L2, HADH, MICE, SMN1, LARGE1, OPN3, MTCO2P12, BCR, NLRP3

Caption: The schematic illustrates the gut microbiome-driven conversion of BBN to BCPN, emphasizing the role of E. coli in metabolic activation and its potential link to bladder cancer risk. This pathway further highlights the broader impact of microbial activity on nitrosamine metabolism, as demonstrated with other nitrosamine derivatives
Paper: Carcinogen metabolism and bladder cancer: role of gut microbiota in disease and prevention. Shen Pan, et al. Front Cell Infect Microbiol. 2026 Jan 30;15(NA). PMC12901428, F3
Pathway figure: Schematic illustrates the gut microbiome-driven conversion of BBN to BCPN, emphasizing the role of E
